Curated chemical-gene interactions, Comparative Toxicogenomics Database
Organism: Rattus norvegicus

The compound affects the activity of protein:
- Hrh3 (PMID 16316645)

Compound: 4-(2-(5,5-dimethylhex-1-ynyl)cyclopropyl)imidazole (MeSH C114969)
